Pathway figure: Metabolic pathway diagrams for key metabolites in four famous freshwater fish in China
Paper: Comparative analysis of the non-volatile metabolites and taste profiles of the four famous freshwater fish raw materials in China. Lili Chen, et al. Food Chem X. 2026 Feb;34(NA). PMC12906139, F5

Caption: Metabolic pathway diagrams for key metabolites in four famous freshwater fish in China. Metabolic pathways of key lipids and analogues (A); Metabolic pathways of key organic acids (B); Metabolic pathways of other key metabolites (C)
